Pathway figure: Drosophila as a Model Organism to Study Basic Mechanisms of Longevity
Paper: Drosophila as a Model Organism to Study Basic Mechanisms of Longevity. Anna A. Ogienko, et al. Int J Mol Sci. 2022 Oct;23(19):11244. PMC9569508, F1
Automatic matches of the figure's words to Drosophila melanogaster gene names (unchecked): Akt, Pdk1, Lnk, Pten, foxo, InR, chico, Lip2, Lip3

Caption: Drosophila insulin/IGF-1 signaling (IIS) pathway, a simplified schematic representation. The inactive and active states of the pathway are shown on the left and right, respectively. The binding of the insulin-like peptides (Ilp1-7) to insulin-like receptor (InR) initiates a phosphorylation cascade that results in the regulation of metabolism. Chico and Lnk, insulin receptor substrates; PI3K, phosphatidylinositol 3-kinase consisting of two subunits, catalytic Pi3K92E (Dp110) and regulatory Pi3K21B (Dp60); PIP2, phosphatidylinositol 4,5-bisphosphate; PIP3, phosphatidylinositol 3,4,5-trisphosphate; Pten, phosphatase and tensin homolog; Pdk1, 3-phosphoinositide dependent protein kinase-1; Akt, protein kinase B (PKB); Foxo, transcription factor Forkhead box O; 14-3-3, chaperone proteins. Arrows and bar-headed lines indicate activation and inhibition, respectively. Phosphate groups are depicted as solid black dots. Protein complexes are encircled by dashed lines. Inactive components of the pathway are shown in semi-transparent mode. Effects of mutations, depletion or overexpression of protein molecules on adult fly lifespan are color-coded according to the legend at the bottom; different simultaneous effects are shown as color gradients (for the references, see ).
